Organism: Homo sapiens

Regulation collected from pathway and interaction resources:
1. PICALM (Phosphatidylinositol-binding clathrin assembly protein) activates [this gene product] [HINT, HPRD, SIGNOR; PMID 26496610, 33961781, 10436022, 16491119]
2. ATG16L1 (Autophagy-related protein 16-1) activates [this gene product] [SIGNOR; PMID 20639872]
3. AR (Androgen receptor) regulates transcription of [this gene product] [HTRIdb; PMID 20610535]
4. ZNF263 (Zinc finger protein 263) regulates transcription of [this gene product] [PAZAR, ReMap, DoRothEA confidence B; PMID 19887448]
5. Binding partners, no direction known: CFTR [HINT, SPIKE; PMID 17110338, 26618866, 17145710]; EGFR [HPRD, SPIKE; PMID 16799092, 17145710]; HIP1 [IntAct, SPIKE; PMID 11517213]; SNX5 [HPRD, Lit-BM-17; PMID 15133132]

Intercellular roles and location: ecm, intracellular, intracellular intercellular related

Target: CLTCL1
Identifier: P53675
Protein name: Clathrin heavy chain 2